CycC is a haploinsufficient tumor suppressor that antagonizes oncogenic Notch1
Mediator kinase module and human tumorigenesis. Alison D. Clark, et al. Crit Rev Biochem Mol Biol. ;50(5):393-426. PMC4928375, F7

CycC is a haploinsufficient tumor suppressor that antagonizes oncogenic Notch1. Notch1 is a binary cell-fate determinant. Signal-regulated intramembrane proteolysis of Notch1 produces a transcriptionally active Notch intracellular domain (ICN1) that traffics to the nucleus and regulates gene expression programs involved in proliferation, differentiation and apoptosis. Left: In CycC-proficient (CycC+/+) cells, CycC–CDK8/19 function as physiological suppressors of ICN1-dependent gene expression by phosphorylating and thereby priming ICN1 for degradation via the ubiquitin-proteosome pathway (). Right: In CycC-deficient (CycC+/− or CycC−/−) cells, oncogenic ICN1 escapes proteolytic destruction resulting hyperactivated signaling that drives tumorigenesis (). Note that proteolytic turnover of promoter-bound ICN1 shown here is based on prior findings (). The location of ICN1 turnover as described by has not been described. (see colour version of this figure at www.informahealthcare.com/bmg).

Possible Homo sapiens genes, matched automatically to the figure's text: SGCG, RBPJ, NOTCH2, CCNC, NOTCH1, NOTCH3, NOTCH4
